New Perspective on Thyroid Hormones: Crosstalk with Reproductive Hormones in Females
A New Perspective on Thyroid Hormones: Crosstalk with Reproductive Hormones in Females. Bingtao Ren, et al. Int J Mol Sci. 2022 Mar;23(5):2708. PMC8911152, F2

Nongenomic actions of TH and reproductive hormones in the female reproductive system. (A) The nongenomic effects of THs are initiated by integrin α V β3 in the plasma membrane. T3 interacts with the S1 domain of integrin α V β3 and activates the PI3K signaling pathway via Src kinase, resulting in the transport of THRα from the cytoplasm to the nucleus and increasing HIF-1 α expression. T4 and T3 also interact with the S2 domain of integrin α V β3 to activate ERK1/2 signaling, leading to phosphorylation and nuclear localization of THR β, ERα, and STAT3 to promote cell proliferation. T3 promotes a local proinflammatory environment and stimulates ROS generation to activate JNK and p38MAPK, enhancing ectopic cell proliferation and angiogenesis; (B) TRH stimulates the phospholipase C (PLC)/protein kinase C (PKC)-dependent pathway to activate ERK signaling and promotes prolactin gene expression by activating Gq protein coupled with the TRH receptor. (C) TSH binds to TSHR, promoting the synthesis and release of TH through the cAMP cascade effect; (D) FSH binds to FSHR and increases the levels of the antiapoptotic protein XIAP and caspase-9 by activating Src and via the PI3K/Akt signaling pathway, ultimately inhibiting apoptosis; (E) ER also activates Src and PI3K/Akt signaling pathways to promote cell proliferation and anti-apoptosis in the female reproductive system. Abbreviations: Src, proto-oncogene tyrosine-protein kinase; PI3K, phosphatidylinositol-3-kinase; PLC, phosphorylase C; PKC, protein kinase c; ERK, extracellular-signal-regulated kinases 1/2; MAPK, mitogen-activated protein kinase; STAT3, signal transducer and activator of transcription 3; ROS, reactive oxygen species; JNK, c-Jun N-terminal kinase; AKT (protein kinase B); cAMP, cyclic adenosine monophosphate; Bcl-2, B-cell lymphoma-2 Bax, Bcl2-associated X protein; Bak, Bcl2 antagonist/killer 1; Cyt C, cytochrome C; SMAC, second mitochondria-derived activator of caspase; XIAP, X-linked inhibitor of apoptosis protein. ↓, Stimulatory modification; ⊥, Inibitory modification. Different colors indicate signaling pathways validated in different literatures.

Possible Homo sapiens genes, matched automatically to the figure's text: STAT3, THRB, TRH, TRHR, TSHR, BAX, FSHR, XIAP
Possible Mus musculus genes, matched automatically to the figure's text: Hif1a, Stat3, Thrb, Trh, Trhr, Tshr, ac, Bax, Fshr, Xiap
